Organism: Shewanella sp. (strain MR-7)

Sub-pathway: L-valine from pyruvate
Step 3 of 4: Dihydroxy-acid dehydratase, gene ilvD (Shewmr7_3662), UniProt Q0HQG3, EC 4.2.1.9
  (2R)-2,3-dihydroxy-3-methylbutanoate => 3-methyl-2-oxobutanoate + H2O [RHEA:24809]
  (2R,3R)-2,3-dihydroxy-3-methylpentanoate => (S)-3-methyl-2-oxopentanoate + H2O [RHEA:27694]
  Cofactors: [2Fe-2S] cluster, Mg(2+)
  Function: Functions in the biosynthesis of branched-chain amino acids. Catalyzes the dehydration of (2R,3R)-2,3-dihydroxy-3-methylpentanoate (2,3-dihydroxy-3-methylvalerate) into 2-oxo-3-methylpentanoate (2-oxo-3-methylvalerate) and of (2R)-2,3-dihydroxy-3-methylbutanoate (2,3-dihydroxyisovalerate) into 2-oxo-3-methylbutanoate (2-oxoisovalerate), the penultimate precursor to L-isoleucine and L-valine, respectively.
  Evidence for the pathway: by sequence model

Pathway: L-valine biosynthesis (amino-acid biosynthesis) in Shewanella sp. (strain MR-7).
